MNXR101265: L-lysine transport via ABC system

Reaction: L-lysine [side 1] + H(+) [side 1] + ADP [side 1] + phosphate [side 1] = L-lysine [side 2] + ATP [side 1] + H2O [side 1]
Mass and charge balanced. Transport between compartments.
Compounds:
- L-lysine (MNXM1364268; chebi:32551), C6H15N2O2, charge 1, SMILES [NH3+]CCCC[C@H]([NH3+])C(=O)[O-]
- H(+) (MNXM1; mnx:PROTON), H, charge 1, SMILES [H+]
- ADP (MNXM40333; chebi:456216), C10H12N5O10P2, charge -3, SMILES NC1=NC=NC2=C1N=CN2[C@@H]1O[C@H](COP(=O)([O-])OP(=O)([O-])[O-])[C@@H](O)[C@H]1O
- phosphate (MNXM9; chebi:43474), HO4P, charge -2, SMILES [H]OP(=O)([O-])[O-]
- ATP (MNXM3; chebi:30616), C10H12N5O13P3, charge -4, SMILES NC1=NC=NC2=C1N=CN2[C@@H]1O[C@H](COP(=O)([O-])OP(=O)([O-])OP(=O)([O-])[O-])[C@@H](O)[C@H]1O
- H2O (WATER; mnx:WATER), H2O, charge 0, SMILES [H]O[H]
EC numbers: 3.6.3.21 (Transferred entry: 7.4.2.1); 7.4.2.1 (ABC-type polar-amino-acid transporter)

The same reaction in each source database:
- BiGG LYSabc (L-lysine transport via ABC system): ADP C10H12N5O10P2 [cytosol] + H+ [cytosol] + L-Lysine [cytosol] + Phosphate [cytosol] = ATP C10H12N5O13P3 [cytosol] + H2O H2O [cytosol] + L-Lysine [extracellular]
- BiGG LYSabcpp (L-lysine transport via ABC system (periplasm)): ADP C10H12N5O10P2 [cytosol] + H+ [cytosol] + L-Lysine [cytosol] + Phosphate [cytosol] = ATP C10H12N5O13P3 [cytosol] + H2O H2O [cytosol] + L-Lysine [periplasm]
- MetaCyc ABC-3-RXN: ATP [inside] + L-lysine [outside] + H2O [inside] => ADP [inside] + phosphate [inside] + L-lysine [inside] + H+ [inside]
- ModelSEED rxn05151 (ATP phosphohydrolase (polar-amino-acid-importing); 3.6.3.21-RXN.ce.metaexp.LYS_LYS; ABC-3-RXN.cp; L-Lysine-ABC transport; L-lysine transport via ABC system; histidine permease; polar-amino-acid-transporting ATPase): H2O [inside] + ATP [inside] + L-Lysine [outside] = ADP [inside] + Phosphate [inside] + L-Lysine [inside] + H+ [inside]
- ModelSEED rxn08853 (ABC-3-RXN.cp; ATP phosphohydrolase (polar-amino-acid-importing); L-Lysine-ABC transport; L-lysine transport via ABC system; histidine permease; polar-amino-acid-transporting ATPase): H2O [inside] + ATP [inside] + L-Lysine [outside] = ADP [inside] + Phosphate [inside] + L-Lysine [inside] + H+ [inside]
- VMH LYSabc: Water [cytosol] + ATP [cytosol] + L-lysine [extracellular] => h [cytosol] + ADP [cytosol] + hydrogenphosphate [cytosol] + L-lysine [cytosol]
- VMH LYSabcpp: Water [cytosol] + ATP [cytosol] + L-lysine [periplasm] => h [cytosol] + ADP [cytosol] + hydrogenphosphate [cytosol] + L-lysine [cytosol]
